SynGO synapse annotation of Nbea
GO-CAM causal activity model. Organism: Mus musculus.
Rationale: Fig.1: "Nbea knockout neurons in culture fail to develop a normal number of dendritic spines." Fig.2: "Selective reduction of axo-spinous synapses in brains of heterozygous Nbea-mutant mice" Fig.3: "Organization of the postsynaptic compartment in absence of Nbea." Fig.4: "Nbea deletion affects postsynaptic currents in cultured knockout neurons and heterozygous brain slices.". Experimental description: - "All experiments involving mice were performed in accordance with local institutional and government regulation for animal welfare. Cultures were prepared from individual hippocampi of wild-type and Nbea KO mouse embryos (E17), digested wit"

Annotated activities:
1. activity of Nbea [PMID 22109531]
   part of: synapse organization (occurs in glutamatergic synapse (part of hippocampal formation)) [PMID 22109531]

Gene products: Nbea